Organism: Pseudomonas aeruginosa PAO1
Location: Cytoplasmic
General function: regulation of transcription, DNA-templated
Specific function: sequence-specific DNA binding, DNA binding, sequence-specific DNA binding transcription factor activity

Gene Ontology
Function: sequence-specific DNA binding; DNA binding; sequence-specific DNA binding transcription factor activity
Process: regulation of transcription, DNA-templated

Protein: probable transcriptional regulator (PA2096)